Enzyme: anthocyanidin reductase [(2S)-flavan-3-ol-forming]
EC 1.3.1.112
Class: Oxidoreductases > Acting on the CH-CH group of donors > With NAD+ or NADP+ as acceptor
Systematic name: (2S)-flavan-3-ol:NAD(P)+ oxidoreductase

[Reaction]
(1) a (2S,3R)-flavan-3-ol + 2 NADP+ = an anthocyanidin with a 3-hydroxy group + 2 NADPH + H+
(2) a (2S,3S)-flavan-3-ol + 2 NADP+ = an anthocyanidin with a 3-hydroxy group + 2 NADPH + H+

[Reactions in KEGG]
(2S,3R)-Flavan-3-ol + 2 NADP+ <=> Anthocyanidin with a 3-hydroxy group + 2 NADPH + H+ (R11426)
(2S,3S)-Flavan-3-ol + 2 NADP+ <=> Anthocyanidin with a 3-hydroxy group + 2 NADPH + H+ (R11427)

[Substrates]
(2S,3R)-flavan-3-ol; NADP+; (2S,3S)-flavan-3-ol

[Products]
anthocyanidin with a 3-hydroxy group; NADPH; H+

[Comment]
The enzyme, characterized from Vitis vinifera (grape), participates in the flavonoid biosynthesis pathway. It catalyses the double reduction of anthocyanidins, producing a mixture of (2S,3S)- and (2S,3R)-flavan-3-ols. The enzyme catalyses sequential hydride transfers to C-2 and C-4, respectively. Epimerization at C-3 is achieved by tautomerization that occurs between the two hydride transfers. cf. EC 1.3.1.77, anthocyanidin reductase [(2R,3R)-flavan-3-ol-forming].

[Orthologs]
anthocyanidin reductase [(2S)-flavan-3-ol-forming] (ANR, K21102)

[History]
EC 1.3.1.112 created 2016

[References]
Gargouri M et al. Structure and epimerase activity of anthocyanidin reductase from Vitis vinifera. Acta Crystallogr D Biol Crystallogr 65:989-1000 (2009) PMID:19690377
Gargouri M et al. The epimerase activity of anthocyanidin reductase from Vitis vinifera and its regiospecific hydride transfers. Biol Chem 391:219-27 (2010) PMID:20030585
